Organism: Escherichia coli str. K-12 substr. MG1655
Source: RegPrecise 3
Regulator type: Transcription factor
Regulation mode: repressor
Size: 2 genes in 1 operons
Method: comparative genomics reconstruction; positions are relative to the first gene's start codon

Regulated operons:
- rspA-rspB. Site: TATACTTGTATGGTAGTAGC at -70 (score 5.8). Genes: rspA (b1581): D-mannonate dehydratase (EC 4.2.1.8), COG4948 family; rspB (b1580): L-gulonate dehydrogenase, COG1063 family.

Regulon: RspR regulon
Biological process: L-gulonate utilization
Effector: L-gulonate; D-mannonate
Regulator family: GntR/Others
Regulator locus tag: b1540
Regulog: RspR - Enterobacteriales
